SHCBP1 (SHC binding and spindle associated 1)
Homo sapiens, PhosphoSitePlus regulatory sites

Protein type: Adaptor/scaffold
UniProt: Q8NEM2

Modified sites with a known effect (2):
- S273 phosphorylation: SSLSNCNsDSEQENI | function: intracellular localization | process: cell cycle regulation; carcinogenesis, induced; cell motility, induced; cell growth, induced | PMID 33990570; 35013128
- S634 phosphorylation: QIKKKRLsELGITQA | function: molecular association, regulation; intracellular localization | process: cell cycle regulation | protein binding: MgcRacGAP (disrupted) | note: inactivation of Rac1 byMgcRacGap to induce cytokinetic furrow ingression | PMID 23704356
